One subsystem of OptFlux repository model Arabidopsis_core_model, a genome-scale metabolic model of Arabidopsis thaliana: 1 reaction and 2 genes.

1. CBP synthase, EC 6.3.5.5
   H2O, water + 2 ATP + Bicarbonate + Glutamine -> 3 H+, proton + 2 ADP + Orthophosphate + Glutamate + Carbamoyl phosphate  (chloroplast)
   Genes: CARA [AT3G27740] and CARB [AT1G29900]

Genes: CARA, CARB

Subsystem: arginine synthesis, UMP synthesis